Left side:
- 3'-AMP [3'-AMP(2−)]: CHEBI:60880; formula C10H12N5O7P, charge -2; SMILES Nc1ncnc2c1ncn2[C@@H]1O[C@H](CO)[C@@H](OP(=O)([O-])[O-])[C@H]1O
- H2O [water]: CHEBI:15377; formula H2O, charge 0; SMILES O
Right side:
- adenosine: CHEBI:16335; formula C10H13N5O4, charge 0; SMILES Nc1ncnc2c1ncn2[C@@H]1O[C@H](CO)[C@@H](O)[C@H]1O
- phosphate [hydrogenphosphate]: CHEBI:43474; formula HO4P, charge -2; SMILES O=P([O-])([O-])O
Reaction SMILES (left to right): NC1=C2N=CN([C@@H]3O[C@H](CO)[C@@H](OP(=O)([O-])[O-])[C@H]3O)C2=NC=N1.[H]O[H]>>NC1=C2N=CN([C@@H]3O[C@H](CO)[C@@H](O)[C@H]3O)C2=NC=N1.O=P([O-])([O-])O
Status: approved, chemically balanced.

Enzymes curated in Swiss-Prot (1 proteins, 1 organisms):
- Escherichia coli (strain K12): surE, 5'/3'-nucleotidase SurE (P0A840; experimental; PMID:15489502)

Literature: PMID:16297670

These participants make up RHEA:27898: 3'-AMP + H2O = adenosine + phosphate
Gene Ontology function: GO:0008254 3'-nucleotidase activity
Cross-references: EcoCyc RXN-14126; MetaCyc RXN-14126; KEGG R01562
Specific form of: a ribonucleoside 3'-phosphate + H2O = a ribonucleoside + phosphate (RHEA:10144)
